A biochemical reaction

[Equation]
(-)-Medicocarpin + Malonyl-CoA <=> Medicarpin 3-O-glucoside-6'-malonate + CoA

[Compounds]
CoA (C00010, C21H36N7O16P3S)
Malonyl-CoA (C00083, C24H38N7O19P3S)
(-)-Medicocarpin (C16223, C22H24O9)
Medicarpin 3-O-glucoside-6'-malonate (C16224, C25H26O12)

[Substrate-product pairs]
CoA / Malonyl-CoA (RC00004)
(-)-Medicocarpin / Medicarpin 3-O-glucoside-6'-malonate (RC00041)

[Pathways]
Isoflavonoid biosynthesis (map00943)

This reaction is malonyl-CoA:pterocarpan-7-O-beta-D-glucoside 6''-O-malonyltransferase.
KEGG reaction R07741

[Enzymes]
isoflavone-7-O-beta-glucoside 6''-O-malonyltransferase (EC 2.3.1.115)

[Orthologs]
isoflavone 7-O-glucoside-6''-O-malonyltransferase (IF7MAT, K13264)
